pseudo-response regulator 1
KEGG ortholog K12127
Symbol: TOC1, APRR1

## Pathways
- Circadian rhythm - plant (map04712)

## Genes in model organisms
- Arabidopsis thaliana (thale cress): TOC1
- Oryza sativa japonica (Japanese rice): OsJ_07546

## References
- Strayer C et al. Cloning of the Arabidopsis clock gene TOC1, an autoregulatory response regulator homolog. Science 289:768-71 (2000) doi:10.1126/science.289.5480.768
- Matsushika A et al. Circadian waves of expression of the APRR1/TOC1 family of pseudo-response regulators in Arabidopsis thaliana: insight into the plant circadian clock. Plant Cell Physiol 41:1002-12 (2000) doi:10.1093/pcp/pcd043
